CTSE (cathepsin E)
Signalling relations curated in SPIKE. Organism: Homo sapiens.

- Interacts with: EMG1 (Y2H) [PMID 16169070, 17145710]; BAG6 (IP) [PMID 16169070, 16713569]